# [heparan sulfate]-glucosamine N-sulfotransferase
EC 2.8.2.8
Class: Transferases > Transferring sulfur-containing groups > Sulfotransferases
Systematic name: 3'-phosphoadenylyl-sulfate:[heparan sulfate]-glucosamine N-sulfonotransferase
Also called: heparin N-sulfotransferase; 3'-phosphoadenylylsulfate:N-desulfoheparin sulfotransferase; PAPS:N-desulfoheparin sulfotransferase; PAPS:DSH sulfotransferase; N-HSST; N-heparan sulfate sulfotransferase; heparan sulfate N-deacetylase/N-sulfotransferase; heparan sulfate 2-N-sulfotransferase; heparan sulfate N-sulfotransferase; heparan sulfate sulfotransferase; N-desulfoheparin sulfotransferase; desulfoheparin sulfotransferase; 3'-phosphoadenylyl-sulfate:N-desulfoheparin N-sulfotransferase; heparitin sulfotransferase; 3'-phosphoadenylyl-sulfate:heparitin N-sulfotransferase; 3'-phosphoadenylyl-sulfate:[heparan sulfate]-glucosamine N-sulfotransferase

[Reaction]
* 3'-phosphoadenylyl sulfate + [heparan sulfate]-glucosamine = adenosine 3',5'-bisphosphate + [heparan sulfate]-N-sulfoglucosamine

[Reactions in KEGG]
* 3'-Phosphoadenylyl sulfate + Heparosan D-glucuronate <=> Adenosine 3',5'-bisphosphate + Heparosan-N-sulfate D-glucuronate (R13047)
* 3'-Phosphoadenylyl sulfate + [Heparan sulfate]-glucosamine <=> Adenosine 3',5'-bisphosphate + [Heparan sulfate]-N-sulfoglucosamine (R02122)

[Substrates]
* 3'-phosphoadenylyl sulfate; [heparan sulfate]-glucosamine

[Products]
* adenosine 3',5'-bisphosphate; [heparan sulfate]-N-sulfoglucosamine

[Comment]
* The enzyme also catalyses the sulfation of chondroitin 4-sulfate and dermatan sulfate, but to a much more limited extent.

[Orthologs]
* heparan sulfate N-deacetylase/N-sulfotransferase NDST4 (NDST4, K02579): human NDST4
* heparan sulfate N-deacetylase/N-sulfotransferase NDST2 (NDST2, K02577): human NDST2
* heparan sulfate N-deacetylase/N-sulfotransferase NDST3 (NDST3, K02578): human NDST3
* heparan sulfate N-deacetylase/N-sulfotransferase NDST1 (NDST1, K02576): human NDST1

[History]
* EC 2.8.2.8 created 1972, modified 2001 (EC 2.8.2.12 created 1972, incorporated 2001)

[References]
* Suzuki S et al. Separation of specific mucopolysaccharide sulfotransferases. Biochim Biophys Acta 50:169-174 (1961)
* Eisenman RA et al. 3'-Phosphoadenylylsulfate:N-desulfoheparin sulfotransferase associated with a postmicrosomal particulate mastocytoma fraction. Arch Biochem Biophys 119:387-97 (1967) PMID:4964017
* Johnson AH and Baker JR. The enzymatic sulphation of heparan sulphate by hen's uterus. Biochim Biophys Acta 320:341-51 (1973) PMID:4270798
